Possible Homo sapiens genes, matched automatically to the figure's text: GRB2, MTOR, PTEN

Caption: Canonical IRS signaling pathway adapted from []. IRS proteins mainly induce the activations of the PI3K-AKT and MAPK pathways. After the binding of receptor tyrosine kinases, IRS proteins are phosphorylated by their tyrosine residues and this activation triggers the IRS-induced signaling pathways. Activations of IRS proteins are regulated through Ser/Thr phosphorylations as a feedback mechanism of their downstream targets.
Paper: The Role of Insulin Receptor Substrate Proteins in Bronchopulmonary Dysplasia and Asthma: New Potential Perspectives. Gokhan Gorgisen, et al. Int J Mol Sci. 2022 Sep;23(17):10113. PMC9456457, F1
Pathway figure: Insulin Receptor Substrate Proteins in Bronchopulmonary Dysplasia and Asthma: New Potential Perspectives
